L-rhamnose degradation in Shigella boydii serotype 4 (strain Sb227)

Class: Carbohydrate degradation

Sub-pathway: glycerone phosphate from L-rhamnose
Step 1 of 3: L-rhamnose isomerase, gene rhaA (SBO_3921), UniProt Q31U86, EC 5.3.1.14
  L-rhamnopyranose = L-rhamnulose [RHEA:23160]
  Cofactors: Mn(2+)
  Location: Cytoplasm
  Function: Catalyzes the interconversion of L-rhamnose and L-rhamnulose.
  Evidence for the pathway: by sequence model
Step 2 of 3: Rhamnulokinase, gene rhaB (SBO_3922), UniProt Q31U85, EC 2.7.1.5
  L-rhamnulose + ATP = L-rhamnulose 1-phosphate + ADP + H(+) [RHEA:20117]
  Cofactors: Mg(2+)
  Function: Involved in the catabolism of L-rhamnose (6-deoxy-L-mannose). Catalyzes the transfer of the gamma-phosphate group from ATP to the 1-hydroxyl group of L-rhamnulose to yield L-rhamnulose 1-phosphate.
  Evidence for the pathway: by sequence model
Step 3 of 3: Rhamnulose-1-phosphate aldolase, gene rhaD (SBO_3920), UniProt Q31U87, EC 4.1.2.19
  L-rhamnulose 1-phosphate = (S)-lactaldehyde + dihydroxyacetone phosphate [RHEA:19689]
  Cofactors: Zn(2+)
  Location: Cytoplasm
  Function: Catalyzes the reversible cleavage of L-rhamnulose-1-phosphate to dihydroxyacetone phosphate (DHAP) and L-lactaldehyde.
  Evidence for the pathway: by sequence model
